Activation, Caspase 8 pathway leads to Increase, Cell injury/death
Key event relationship 1829, AOP-Wiki
Upstream event: Activation, Caspase 8 pathway
Downstream event: Increase, Cell injury/death

Part of:
- IKK complex inhibition leading to liver injury (AOP 278)

Description:
After recruitment, dimerization and activation of Caspase8, the active caspase will clear executioner caspases (3,6,7) or activate the intrinsic apoptotic pathway via BID. (McIlwain et al. 2015)

Biological plausibility:
It has been well established that caspase activation leads to cell death. In the caspase 8 pathway, the TRADD adaptor protein recruits FADD and forms a complex together with pro-caspase 8. Then caspase 8 can directly activate caspase-3, -6, or -7, which leads to apoptosis. Furthermore, Caspase8 can also splice Bid to tBid which promotes disruption of the membrane of mitochondria. Cytochrome C will be released and forms an apoptosome with followed by activation of Caspase 9 and Apaf1. These can stimulate procaspases 3,6,7 which can induce apoptosis. (Murphy 2012; Melino & Vaux 2010)

Empirical evidence:
Evidence caspase 8 leads to cell death:
Reviewed by (McIlwain et al. 2015)
Cells from caspase 8 deficient mice are resistant to death receptor induced apoptosis.
Cells from FADD or TRADD deficient mice are resistant for TNFa mediated apoptosis.
Inactivating Caspase 8 mutations are associated with cancers.
A selective caspases inhibitor in patients with hepatitis virus C infection showed reduced ALT levels and CK-18 fragments through reduction of apoptosis in the liver, according to authors (Manns et al. 2010)
Hepatocyte specific Caspase 8 KO protects from LPS or Fas mediated apoptosis. However, increased necrotic damage is observed. Double KO Caspase8 and NEMO were protected against steatosis and hepatocarcinogenesis but have massive liver necrosis, cholestasis and biliary lesions, caused RIP complex accumulation(Liedtke et al. 2011)

Uncertainties and inconsistencies:
Hepatocellular deletion of Caspase 8 in mice show less apoptosis after DCC treatment (model hepatocholestasis)(Chaudhary et al. 2013)

References:
McIlwain, D.R., Berger, T. & Mak, T.W., 2015. Caspase Functions in Cell Death and Disease: Figure 1. Cold Spring Harbor Perspectives in Biology, 7(4), p.a026716. Available at: http://cshperspectives.cshlp.org/lookup/doi/10.1101/cshperspect.a026716.
Melino, G. & Vaux, D., 2010. Cell Death G. Melino & D. Vaux, eds.,
Murphy, K., 2012. Jayneway’s Immunology 8th ed.,
Manns, M.P. et al., 2010. 273 Short Term Safety, Tolerability, Pharmacokinetics and Preliminary Activity of Gs-9450, a Selective Caspase Inhibitor, in Patients With Chronic Hcv Infection. Journal of Hepatology, 52, pp.S114–S115. Available at: http://linkinghub.elsevier.com/retrieve/pii/S0168827810602759.
Liedtke, C. et al., 2011. Loss of caspase-8 protects mice against inflammation-related hepatocarcinogenesis but induces non-apoptotic liver injury. Gastroenterology, 141(6), pp.2176–2187. Available at: http://dx.doi.org/10.1053/j.gastro.2011.08.037.
Chaudhary, K. et al., 2013. Caspase 8 differentially controls hepatocytes and non-parenchymal liver cells during chronic cholestatic liver injury in mice. Journal of Hepatology, 59(6), pp.1292–1298. Available at: http://dx.doi.org/10.1016/j.jhep.2013.07.026.